Fabp1 mouse PMID:22327204
Organism: Mus musculus
Type: Gene Ontology causal activity model
Gene products: Fabp1

Steps, upstream to downstream:
1. activity of Fabp1 [mutant phenotype: PMID 22327204]
   is causally upstream of or within step 2 (multicellular organism growth) [mutant phenotype: PMID 22327204]

2. multicellular organism growth
   in aged, chow-fed mice

3. activity of Fabp1 [mutant phenotype: PMID 22327204]
   is causally upstream of or within step 4 (fatty acid metabolic process) [mutant phenotype: PMID 22327204]

4. fatty acid metabolic process
   input: N-acylethanolamine [PMID 22327204]
   occurs in: liver [PMID 22327204]

5. activity of Fabp1 [mutant phenotype: PMID 22327204]
   is causally upstream of or within reduction of food intake in response to dietary excess [mutant phenotype: PMID 22327204]

6. activity of Fabp1 [mutant phenotype: PMID 22327204]
   is causally upstream of or within adult feeding behavior [mutant phenotype: PMID 22327204]

7. activity of Fabp1 [mutant phenotype: PMID 22327204]
   is causally upstream of or within liver development [mutant phenotype: PMID 22327204]

8. activity of Fabp1 [mutant phenotype: PMID 22327204]
   is causally upstream of or within step 9 (fatty acid metabolic process) [mutant phenotype: PMID 22327204]

9. fatty acid metabolic process
   input: oleoyl ethanolamide [PMID 22327204]; anandamide [PMID 22327204]
   occurs in: liver [PMID 22327204]

10. activity of Fabp1 [mutant phenotype: PMID 22327204]
   is causally upstream of or within gene expression [mutant phenotype: PMID 22327204]

11. activity of Fabp1 [mutant phenotype: PMID 22327204]
   is causally upstream of or within step 12 (response to lipid) [mutant phenotype: PMID 22327204]

12. response to lipid
   input: oleoyl ethanolamide [PMID 22327204]